hsd17b1, hydroxysteroid (17-beta) dehydrogenase 1 (Danio rerio)

Lipid-related gene in the LIPID MAPS Proteome Database (LMP011719). Gene ID 402842. UniProt Q7T2J0.

Similarity: Belongs to the short-chain dehydrogenases/reductases (SDR) family.
GO function: estradiol 17-beta-dehydrogenase activity (IDA); steroid dehydrogenase activity (IDA)
GO process: androgen metabolic process (IDA); estrogen biosynthetic process (IDA)
GO component: cytoplasm (IEA)
Domains: 17beta-dehydrogenase; Glucose/ribitol dehydrogenase; NAD(P)-binding domain; Short-chain dehydrogenase/reductase SDR